Alloxan
Homo sapiens, Comparative Toxicogenomics Database, MeSH D000496

Interactions in context:
- Alloxan inhibits the reaction [Glucosamine inhibits the reaction [Cathelicidins results in increased expression of CCL2 protein]] (PMID 18949387)
- Alloxan inhibits the reaction [Glucosamine inhibits the reaction [Cathelicidins results in increased expression of ICAM1 protein]] (PMID 18949387)
- Alloxan inhibits the reaction [Glucosamine inhibits the reaction [TNF results in increased phosphorylation of RELA protein]] (PMID 19020780)
